Pathway figure: Transcriptomic and Network Analyses Reveal Immune Modulation by Endocannabinoids in Approach/Avoidance Traits
Paper: Transcriptomic and Network Analyses Reveal Immune Modulation by Endocannabinoids in Approach/Avoidance Traits. Andrea Termine, et al. Int J Mol Sci. 2022 Mar;23(5):2538. PMC8910341, F1
Possible Homo sapiens genes, matched automatically to the figure's text: CD22, CD72, BCR, CD19, LYN, BTK, SYK, CARMAL, BCL10, GC

Caption: Kyoto Encyclopedia of Genes and Genomes B Cell receptor signaling pathway rendered by pathview. Colored boxes represent differentially expressed genes found in this pathway. The colorbar indicates scaled log2-fold-change values in gene expression of amygdala pyramidal neurons of AV over BA mice.
